Possible Homo sapiens genes, matched automatically to the figure's text: MAML2, MAML1

Caption: Chemical structures of the intermediates of the later steps of Leu biosynthesis and Met chain elongation showing the parallel nature of the two pathways. The reaction types are the same, and the genes and enzymes are very similar. Up to six rounds of chain elongation are known to occur in Arabidopsis. Depicted are the first and second cycles. The elongated keto acid produced by each cycle (for example, 5-methylthio-2-oxopentanoate, 5MTOP, by the first round) can participate in a subsequent round of elongation, or can be transaminated to form an elongated Met derivative and then proceed to the later steps of glucosinolate biosynthesis
Paper: Arabidopsis thaliana encodes a bacterial-type heterodimeric isopropylmalate isomerase involved in both Leu biosynthesis and the Met chain elongation pathway of glucosinolate formation. Tanja Knill, et al. Plant Mol Biol. 2009 Oct;71(3):227-239. PMC2729411, F1
Pathway figure: Chemical structures of the intermediates of the later steps of Leu biosynthesis and Met chain elongation showing the parallel nature of the two pathways
